One subsystem of Feist2007_EcMetabol_flux1 (BioModels MODEL3023609334), a genome-scale metabolic model of Escherichia coli: 10 reactions and 13 genes.

1. glucose 6 phosphate dehydrogenase, EC 1.1.1.49
   D Glucose 6 phosphate + NADP+ <-> 6 phospho D glucono 1 5 lactone + H + Nicotinamide adenine dinucleotide phosphate reduced  (cytosol)
   Genes: zwf

2. 6 phosphogluconolactonase, EC 3.1.1.31
   6 phospho D glucono 1 5 lactone + H2O -> 6 Phospho D gluconate + H  (cytosol)
   Genes: pgl

3. 6 phosphogluconate dehydratase, EC 4.2.1.12
   6 Phospho D gluconate -> 2 Dehydro 3 deoxy D gluconate 6 phosphate + H2O  (cytosol)
   Genes: edd

4. 2 dehydro 3 deoxy phosphogluconate aldolase, EC 4.1.2.14
   2 Dehydro 3 deoxy D gluconate 6 phosphate -> Glyceraldehyde 3 phosphate + Pyruvate  (cytosol)
   Genes: eda

5. transaldolase, EC 2.2.1.2
   Glyceraldehyde 3 phosphate + Sedoheptulose 7 phosphate <-> D Erythrose 4 phosphate + D Fructose 6 phosphate  (cytosol)
   Genes: talA or talB

6. transketolase, EC 2.2.1.1
   D Erythrose 4 phosphate + D Xylulose 5 phosphate <-> D Fructose 6 phosphate + Glyceraldehyde 3 phosphate  (cytosol)
   Genes: tktA or tktB

7. transketolase, EC 2.2.1.1
   alpha D Ribose 5 phosphate + D Xylulose 5 phosphate <-> Glyceraldehyde 3 phosphate + Sedoheptulose 7 phosphate  (cytosol)
   Genes: tktA or tktB

8. phosphogluconate dehydrogenase, EC 1.1.1.44
   6 Phospho D gluconate + NADP+ -> CO2 + Nicotinamide adenine dinucleotide phosphate reduced + D Ribulose 5 phosphate  (cytosol)
   Genes: gnd

9. ribulose 5 phosphate 3 epimerase, EC 5.1.3.1
   D Ribulose 5 phosphate <-> D Xylulose 5 phosphate  (cytosol)
   Genes: rpe or sgcE

10. ribose 5 phosphate isomerase, EC 5.3.1.6
   alpha D Ribose 5 phosphate <-> D Ribulose 5 phosphate  (cytosol)
   Genes: rpiA or rpiB

Subsystem: Pentose Phosphate Pathway